Flavivirus non-structural protein 4B
KEGG ortholog K25326
Symbol: NS4B

Pathways
Viral replication (map03240)
Virion - Flavivirus and Alphavirus (map03264)
